alcohol/geraniol dehydrogenase (NADP+)
KEGG ortholog K12957
Symbol: ahr
EC: 1.1.1.2, 1.1.1.183

Reactions catalysed
* Ethanol + NADP+ <=> Acetaldehyde + NADPH + H+ (R00746)
* Geraniol + NADP+ <=> Geranial + NADPH + H+ (R03581)
* Nerol + NADP+ <=> cis-Citral + NADPH + H+ (R08083)

Pathways
* Glycolysis / Gluconeogenesis (map00010)
* Pyruvate metabolism (map00620)
* Pinene, camphor and geraniol degradation (map00907)
* Metabolic pathways (map01100)
* Biosynthesis of secondary metabolites (map01110)
* Microbial metabolism in diverse environments (map01120)

Functional classification
* Enzymes > 1. Oxidoreductases > 1.1  Acting on the CH-OH group of donors > 1.1.1  With NAD+ or NADP+ as acceptor > 1.1.1.2  alcohol dehydrogenase (NADP+)
* Enzymes > 1. Oxidoreductases > 1.1  Acting on the CH-OH group of donors > 1.1.1  With NAD+ or NADP+ as acceptor > 1.1.1.183  geraniol dehydrogenase (NADP+)

Genes in model organisms
* Escherichia coli K-12 MG1655: ahr
* Synechocystis sp. PCC 6803: slr1192

Cross-references
* COG: COG1064
* GO: 0008106 0047924

References
* Pick A et al. Novel CAD-like enzymes from Escherichia coli K-12 as additional tools in chemical production. Appl Microbiol Biotechnol 97:5815-24 (2013) doi:10.1007/s00253-012-4474-5
* Zhou J et al. Engineering Escherichia coli for selective geraniol production with minimized endogenous dehydrogenation. J Biotechnol 169:42-50 (2014) doi:10.1016/j.jbiotec.2013.11.009
